Reactions and enzymes of one metabolic pathway
- D-xylose 1-dehydrogenase (NADP+, D-xylono-1,4-lactone-forming) (EC 1.1.1.424): D-xylose + NADP+ = D-xylono-1,4-lactone + NADPH + H+
   note: natural substrates
   ids: MetaCyc RXN-21503; BRENDA BR53097
- no enzyme assigned;  (EC 1.1.1);  (EC 1.1.1.ex): 2-Dehydro-3-deoxy-D-xylonate + NAD+ <=> 5-Hydroxy-2,4-dioxopentanoate + NADH
   note: The reaction was catalyzed by the product of the C785_RS13675 gene of |FRAME: TAX-863372|e |CITS: [30655589]|.; natural substrates
   ids: KEGG R04375; MetaCyc RXN-22813; SABIO-RK 8847
-  (EC 3.7.1); 2,4-didehydro-3-deoxy-L-rhamnonate hydrolase (EC 3.7.1.26): Glycolate + Pyruvate <=> 5-Hydroxy-2,4-dioxopentanoate + H2O
   note: natural substrates
   ids: KEGG R01335; MetaCyc RXN-22815
- L-arabinonolactonase (EC 3.1.1.15); xylono-1,4-lactonase (EC 3.1.1.68): D-xylono-1,4-lactone + H2O = D-xylonate
   note: natural substrates
   ids: KEGG R02428; MetaCyc RXN-19753; BRENDA BR47929
- xylonate dehydratase (EC 4.2.1.82) [Escherichia coli K-12 yagF, yjhG]: D-xylonate = 2-dehydro-3-deoxy-D-arabinonate + H2O
   note: natural substrates
   ids: KEGG R02429; MetaCyc XYLONATE-DEHYDRATASE-RXN; SABIO-RK 2364; BRENDA BR48370
Gene names in square brackets are Swiss-Prot proteins with that EC number.

Pathway: D-xylose degradation VI (MetaCyc pathway; reactions matched in BKMS-react)